Cgn
Organism: Mus musculus
Protein name: Cingulin

Ligands in cell-cell communication lists:
- F11r (Junctional adhesion molecule A): listed by Baccin 2020; membrane ligand; curators' verdict: not expressed